Curated chemical-gene interactions, Comparative Toxicogenomics Database
Organism: Gallus gallus

Interactions in context:
- the compound inhibits the reaction [[6-fluorotestosterone co-treated with Norgestrel] binds to and results in increased activity of AR protein] (PMID 33049310)

Compound: Spironolactone (MeSH D013148)
